Targets of NFI1
Saccharomyces cerevisiae S288C, Saccharomyces Genome Database

Regulator gene: YOR156C, SUMO ligase NFI1

Activated targets (1):
- DNA2 (YHR164C), bifunctional ATP-dependent DNA helicase/ssDNA endodeoxyribonuclease DNA2: Western blot

Targets with no stated sign (1):
- YRA1 (YDR381W), RNA-binding protein YRA1: Western blot
